PSAT1 (phosphoserine aminotransferase 1)
Signalling relations curated in SPIKE. Organism: Homo sapiens.

Interacts with: TRAF6 (IP) [PMID 17353931]; TIMP2 (Y2H) [PMID 17145710, 17353931]; PRKAB1 (IP) [PMID 17353931]; HSP90AB1 (Y2H) [PMID 16263121, 17145710]; EIF6 (IP) [PMID 17353931]; TNIK (Y2H) [PMID 17145710]; HLA-B (IP) [PMID 17353931]